MOS (MOS proto-oncogene, serine/threonine kinase)
Homo sapiens, PhosphoSitePlus kinase-substrate dataset

Notation: residue and position, then seven residues on each side, with modifiable residues in lower case

Substrates (2):
- MAP2K1 (mitogen-activated protein kinase kinase 1): S222 LIDsMANsFVGtRSY in Pkinase (in vitro, mouse kinase); S218 VsGQLIDsMANsFVG in Pkinase (in vitro, mouse kinase)
- VIM (vimentin): S459 GQVINEtsQHHDDLE (in vitro); T458 DGQVINEtsQHHDDL (in vitro)
